# SCO4908 regulon

Organism: Streptomyces coelicolor A3(2)
Source: Abasy Atlas

Repressed targets (3):
- SCO3217, transcriptional regulator: weak evidence
- actII-4 (SCO5085), actinorhodin cluster activator protein: weak evidence
- redD (SCO5877), transcriptional regulator RedD: weak evidence
